Transcription factor: Brca2 (breast cancer 2, early onset)
Species: Mus musculus
Database: TRRUST v2
Content: regulatory links found by sentence-based text mining and checked by hand

Repressed targets (1):
- Cdkn1a (cyclin dependent kinase inhibitor 1A): PMID 9171369
